00340 - Histidine metabolism in Parageobacillus thermoglucosidasius
Subsystem of Parageobacillus thermoglucosidasius NCIMB 11955 genome-scale model (BioModels BIOMD0000001084), a genome-scale metabolic model of Parageobacillus thermoglucosidasius. It holds 13 reactions and 17 genes.

1. Acetaldehyde:NAD+ oxidoreductase (ALDD2x), EC 1.2.1.3
   H2O + NAD+ + Acetaldehyde → Acetate + NADH + 2 H+  (cytosol)
   Genes: RTMO02613 or RTMO03923 or RTMO02577 or RTMO02625 or RTMO03151 or RTMO00551 or RTMO01884

2. 1-(5-phospho-D-ribosyl)-ATP:diphosphate phospho-alpha-D-ribosyl-transferase (ATPPRT), EC 2.4.2.17
   5-Phospho-alpha-D-ribose 1-diphosphate + ATP → Pyrophosphate + Phosphoribosyl-ATP  (cytosol)
   Genes: RTMO05097

3. Phosphoribosyl-ATP pyrophosphohydrolase (PRATPP), EC 3.6.1.31
   H2O + Phosphoribosyl-ATP → Pyrophosphate + H+ + Phosphoribosyl-AMP  (cytosol)
   Genes: RTMO04005

4. 1-(5-phospho-D-ribosyl)-AMP 1,6-hydrolase (PRAMPC), EC 3.5.4.19
   H2O + Phosphoribosyl-AMP → 5-(5-Phospho-D-ribosylaminoformimino)-1-(5-phosphoribosyl)-  (cytosol)
   Genes: RTMO04005

5. N-(5-phospho-D-ribosylformimino)-5-amino-1- (5-phospho-D-ribosyl)-4-imidazolecarboxamide ketol-isomerase (PRMICI), EC 5.3.1.16
   5-(5-Phospho-D-ribosylaminoformimino)-1-(5-phosphoribosyl)- ⇌ N-(5'-Phospho-D-1'-ribulosylformimino)-5-amino-1-(5''-phospho-D-  (cytosol)
   Genes: RTMO04007

6. Imidazole-glycerol-3-phosphate synthase (IG3PS), EC 4.1.3.-, 2.4.2.-
   N-(5'-Phospho-D-1'-ribulosylformimino)-5-amino-1-(5''-phospho-D- + L-Glutamine → L-Glutamate + H+ + D-erythro-1-(Imidazol-4-yl)glycerol + 1-(5'-Phosphoribosyl)-5-amino-4-imidazolecarboxamide  (cytosol)
   Genes: RTMO04006 or RTMO05095

7. D-erythro-1-(Imidazol-4-yl)glycerol 3-phosphate hydro-lyase (IGPDH), EC 4.2.1.19
   D-erythro-1-(Imidazol-4-yl)glycerol → H2O + 3-(Imidazol-4-yl)-2-oxopropyl  (cytosol)
   Genes: RTMO05096

8. 5-Amino-2-oxopentanoate:2-oxoglutarate aminotransferase (HSTPT), EC 2.6.1.9
   L-Glutamate + 3-(Imidazol-4-yl)-2-oxopropyl → 2-Oxoglutarate + L-Histidinol (hisp_c)  (cytosol)
   Genes: RTMO03795

9. L-histidinol-phosphate phosphohydrolase (HISTP), EC 3.1.3.15
   H2O + L-Histidinol (hisp_c) → L-Histidinol (histd_c) + H+ + Orthophosphate  (cytosol)
   Genes: RTMO02254 or RTMO00765

10. L-histidinol:NAD+ oxidoreductase (HISTD), EC 1.1.1.23
   H2O + 2 NAD+ + L-Histidinol (histd_c) → L-Histidine + 2 NADH + 3 H+  (cytosol)
   Genes: RTMO04010

11. D-Glyceraldehyde:NAD+ oxidoreductase (GLYALDDr), EC 1.2.1.3
   H2O + NAD+ + D-Glyceraldehyde ⇌ D-Glycerate + NADH + 2 H+  (cytosol)
   Genes: RTMO02625 or RTMO02613 or RTMO01884 or RTMO03151 or RTMO00551 or RTMO03923 or RTMO02577

12. 4-Aminobutyraldehyde:NAD+ oxidoreductase (4ABUTD), EC 1.2.1.3
   H2O + 4-Aminobutanal + NADP+ → 4-Aminobutanoate + NADPH + 2 H+  (cytosol)
   Genes: RTMO03923 or RTMO02577 or RTMO02613 or RTMO03151 or RTMO02625 or RTMO01884 or RTMO00551

13. (S)-Methylmalonate semialdehyde:NAD+ oxidoreductase (ALDH), EC 1.2.1.3
   H2O + (S)-Methylmalonate semialdehyde + NAD+ → Methylmalonate + NADH + H+  (cytosol)
   Genes: RTMO03151 or RTMO00551 or RTMO03923 or RTMO02577 or RTMO02625 or RTMO02613 or RTMO01884